Data on one enzyme class from the literature (BRENDA)

Natural substrates and products:
- 3-phosphonopyruvate + H2O -> pyruvate + phosphate (the activity is induced in presence of phosphonoalanine and does not require phosphate starvation for induction); Burkholderia cepacia, Burkholderia cepacia Pal6 [Ternan 2000]
- 3-phosphonopyruvate + H2O -> pyruvate + phosphate (the enzyme is likely to be of considerable significance in global phosphorous cycling, because phosphonopyruvate is known to be a key intermediate in the formation of all naturally occuring compounds that cotain the carbon-phosphorus bond); Variovorax sp., Variovorax sp. Pal2 [Kulakova 2003]

Substrates and products:
- 3-phosphonopyruvate + H2O -> pyruvate + phosphate; Burkholderia cepacia, Burkholderia cepacia Pal6, Variovorax sp., Variovorax sp. Pal2 [Ternan 2000, Kulakova 2003]
- 3-phosphonopyruvate + H2O -> pyruvate + phosphate (rapid equilibrium ordered kinetic mechanism with Mg2+ binding first); Variovorax sp., Variovorax sp. Pal2 [Chen 2006]
- phosphoenolpyruvate + H2O -> pyruvate + phosphate; Variovorax sp., Variovorax sp. Pal2 [Chen 2006]

Metals and ions:
- Ca2+ (5 mM, 1.5fold activation); Burkholderia cepacia [Ternan 2000]
- Co2+ (5 mM, 2.27fold activation); Variovorax sp. [Kulakova 2003]
- Co2+ (5 mM, 4.8fold activation); Burkholderia cepacia [Ternan 2000]
- Co2+ (activates, Km: 0.0061 mM); Variovorax sp. [Chen 2006]
- Cu2+ (5 mM, 1.2fold activation); Burkholderia cepacia [Ternan 2000]
- Mg2+ (5 mM, 1.43fold activation); Variovorax sp. [Kulakova 2003]
- Mg2+ (5 mM, 3.4fold activation); Burkholderia cepacia [Ternan 2000]
- Mg2+ (activates, Km: 0.0035 mM. The Mg2+-binding is formed by the carboxylate groups of ASp54, Asp81, Asp83 and Glu110, with ASp81 coordinating directly to the metal, and the remaining carboxylate groups bridged by water molecules); Variovorax sp. [Chen 2006]
- Mn2+ (activates, 0.00073 mM); Variovorax sp. [Chen 2006]
- Ni2+ (5 mM, 1.54fold activation); Variovorax sp. [Kulakova 2003]
- Ni2+ (5 mM, 4.3fold activation); Burkholderia cepacia [Ternan 2000]
- Zn2+ (5 mM, 1.8fold activation); Burkholderia cepacia [Ternan 2000]

Activators (+):
- phosphonopyruvate and phosphonoalanine induce the enzyme in strain Pal2; Variovorax sp. [Kulakova 2009]

Inhibitors (-):
- 3-phosphonopropionic acid (10 mM, 21% inhibition); Burkholderia cepacia [Ternan 2000]
- 3-phosphonopropionic acid (5 mM, 17% loss of activity); Variovorax sp. [Kulakova 2003]
- Aminomethylphosphonic acid (10 mM, 19% inhibition); Burkholderia cepacia [Ternan 2000]
- Ca2+ (competitive); Variovorax sp. [Chen 2006]
- Cu2+ (5 mM, 41% loss of activity); Variovorax sp. [Kulakova 2003]
- EDTA; Variovorax sp. [Kulakova 2003]
- EDTA (Co2+, Ni2+, Mg2+, Zn2+, Fe3+ and Ca2+ recover activity. Cu2+, Mn2+ and Cs+ do not recover activity); Burkholderia cepacia [Ternan 2000]
- Fe2+ (5 mM, 94% inhibition); Burkholderia cepacia [Ternan 2000]
- glyphosate (10 mM, 23% inhibition); Burkholderia cepacia [Ternan 2000]
- hydroxymethylphosphonic acid (5 mM, 25% loss of activity); Variovorax sp. [Kulakova 2003]
- Mn2+ (5 mM, 12% inhibition); Burkholderia cepacia [Ternan 2000]
- Mn2+ (5 mM, 41% loss of activity); Variovorax sp. [Kulakova 2003]
- oxalate (competitive); Variovorax sp. [Chen 2006]
- phosphoenolpyruvate (competitive); Variovorax sp. [Chen 2006]
- Phosphonoacetate (10 mM, 30% inhibition); Burkholderia cepacia [Ternan 2000]
- phosphonobutyric acid (10 mM, 14% inhibition); Burkholderia cepacia [Ternan 2000]
- Phosphonoformate (10 mM, 37% inhibition); Burkholderia cepacia [Ternan 2000]
- Phosphonoformic acid (5 mM, 76% loss of activity); Variovorax sp. [Kulakova 2003]
- sulfopyruvate (competitive); Variovorax sp. [Chen 2006]

Ki:
- 0.017 mM for sulfopyruvate (25°C, pH 7.5); Variovorax sp. [Chen 2006]
- 0.032 mM for Ca2+ (25°C, pH 7.5); Variovorax sp. [Chen 2006]
- 0.21 mM for phosphoenolpyruvate (25°C, pH 7.5); Variovorax sp. [Chen 2006]
- 2 mM for oxalate (25°C, pH 7.5); Variovorax sp. [Chen 2006]

KM:
- 0.005 mM for 3-phosphonopyruvate (25°C, pH 7.5, wild-type enzyme); Variovorax sp. [Chen 2006]
- 0.53 mM for 3-phosphonopyruvate (37°C); Variovorax sp. [Kulakova 2003]
- 0.72 mM for 3-phosphonopyruvate; Burkholderia cepacia [Ternan 2000]

kcat:
- 105 s-1 for 3-phosphonopyruvate (25°C, pH 7.5, wild-type enzyme); Variovorax sp. [Chen 2006]
- 121 s-1 for 3-phosphonopyruvate (25°C, pH 7.5, mutant enzyme R188A); Variovorax sp. [Chen 2006]

Specific activity:
- 163 µmol/min/mg; Variovorax sp. [Kulakova 2003]

Source tissue:
- culture condition:phosphonopyruvate-grown cell (the enzyme is expressed even in the presence of high levels of phosphate, thus permitting phosphonopyruvate to be used as the sole carbon and energy source); Variovorax sp. [Kulakova 2009]

Variants:
- R188A (1.15fold increase in turnover number); Variovorax sp. [Chen 2006]

Subunits:
- dimer (2 * 31187, mass spectrometry); Variovorax sp. [Kulakova 2003]
- tetramer (4 * 31000, SDS-PAGE); Variovorax sp. [Chen 2006]

Molecular weight:
- 110000 Da (gel filtrration); Variovorax sp. [Chen 2006]
- 232000 Da (non-denaturing PAGE); Burkholderia cepacia [Ternan 2000]
- 31000 Da (4 * 31000, SDS-PAGE); Variovorax sp. [Chen 2006]
- 31187 Da (2 * 31187, mass spectrometry); Variovorax sp. [Kulakova 2003]
- 63000 Da (gel filtration); Variovorax sp. [Kulakova 2003]

pH optimum:
- 6.7-7; Variovorax sp. [Kulakova 2003]
- 7.5; Burkholderia cepacia [Ternan 2000]

Temperature optimum:
- 50 °C; Burkholderia cepacia [Ternan 2000]

pI:
- 5.35 (isoelectric focusing); Variovorax sp. [Kulakova 2003]

Thermal stability:
- 50 °C (10 min, loss of activity); Variovorax sp. [Kulakova 2003]

Stability:
- dialysis of cell-free extract for 24 h at 4°C results in a 72% loss of activity; Burkholderia cepacia [Ternan 2000]

Storage:
- -20°C, 10 weeks, 54% loss of activity; Burkholderia cepacia [Ternan 2000]
- -20°C, 25% glycerol, 6 months, about 20% loss of activity; Variovorax sp. [Kulakova 2003]
- 20, 50% loss of activity after 3 days, complete loss of activity after 6 days; Burkholderia cepacia [Ternan 2000]
- 4°C, 30 days, 38% loss of activity; Burkholderia cepacia [Ternan 2000]

Crystal structure:
- hanging drop vapour diffusion method, enzyme in unbound state and in complex with Mg2+ and the inhibitor oxalate; Variovorax sp. [Chen 2006]

Cloning:
- expression in Escherichia coli; Variovorax sp. [Chen 2006]
- gene palA, DNA and amino acid sequence determination and analysis, the palA gene is organized with four other structural genes, genes palA, palB, palC, palD and palE, in the 2-amino-3-phosphonopropionic acid (phosphonoalanine)-degradative operon, overview. Expression of GFP-tagged PalA, with or without coexpression of the other genes of the operon, in Pseudomonas putida strain KT2440; Variovorax sp. [Kulakova 2009]

Purification:
- recombinant; Variovorax sp. [Chen 2006]

Enzyme: EC 3.11.1.3: phosphonopyruvate hydrolase.
KEGG pathways: Phosphonate and phosphinate metabolism
Protein:
- Burkholderia cepacia, Burkholderia cepacia Pal6 [Ternan 2000]
- gene palA; Variovorax sp., Variovorax sp. Pal2 [Kulakova 2009]
- pphA (Q84G06); Variovorax sp., Variovorax sp. Pal2 [Chen 2006]
- pphA (Q84G06) (Pal2); Variovorax sp., Variovorax sp. Pal2 [Kulakova 2003]
Names used:
- PalA; Variovorax sp. [Kulakova 2009]
- PPH; Variovorax sp. [Kulakova 2003]

References:
[Ternan 2000] Ternan, N.G.; Hamilton, J.T.; Quinn, J.P. Initial in vitro characterisation of phosphonopyruvate hydrolase, a novel phosphate starvation-independent, carbon-phosphorus bond cleavage enzyme in Burkholderia cepacia Pal6 (2000), Arch. Microbiol., 173, 35-41.
[Chen 2006] Chen, C.C.; Han, Y.; Niu, W.; Kulakova, A.N.; Howard, A.; Quinn, J.P.; Dunaway-Mariano, D.; Herzberg, O. Structure and kinetics of phosphonopyruvate hydrolase from Variovorax sp. Pal2: new insight into the divergence of catalysis within the PEP mutase/isocitrate lyase superfamily (2006), Biochemistry, 45, 11491-11504.
[Kulakova 2003] Kulakova, A.N.; Wisdom, G.B.; Kulakov, L.A.; Quinn, J.P. The purification and characterization of phosphonopyruvate hydrolase, a novel carbon-phosphorus bond cleavage enzyme from Variovorax sp Pal2 (2003), J. Biol. Chem., 278, 23426-23431.
[Kulakova 2009] Kulakova, A.N.; Kulakov, L.A.; Villarreal-Chiu, J.F.; Gilbert, J.A.; McGrath, J.W.; Quinn, J.P. Expression of the phosphonoalanine-degradative gene cluster from Variovorax sp. Pal2 is induced by growth on phosphonoalanine and phosphonopyruvate (2009), FEMS Microbiol. Lett., 292, 100-106.